DNA-directed RNA polymerase III subunit RPC11
KEGG ortholog K03019
Symbol: RPC11, POLR3K

[Pathways]
- RNA polymerase (map03020)
- Cytosolic DNA-sensing pathway (map04623)

[Diseases]
- Hypomyelinating leukodystrophy (H00679)

[Functional classification]
- KEGG Orthology (KO) > Brite Hierarchies > Protein families: genetic information processing > Transcription machinery
- Transcription machinery > Eukaryotic type > RNA polymerase III system > RNA polymerase III > Pol III specific subunits
- RNA polymerases [br01611.html] > RNA polymerases in prokaryotes and eukaryotes

[Genes in model organisms]
- Homo sapiens (human): POLR3K
- Mus musculus (house mouse): Polr3k
- Drosophila melanogaster (fruit fly): Polr3K
- Caenorhabditis elegans (nematode): rpc-11
- Saccharomyces cerevisiae (budding yeast): RPC11
- Arabidopsis thaliana (thale cress): AT1G01210, AT4G07950
- Rattus norvegicus (rat): Polr3k
- Danio rerio (zebrafish): polr3k
- Schizosaccharomyces pombe (fission yeast): rpc11
- Oryza sativa japonica (Japanese rice): 4330285

[Cross-references]
- COG: COG1594

[References]
- Chiu YH et al. RNA polymerase III detects cytosolic DNA and induces type I interferons through the RIG-I pathway. Cell 138:576-91 (2009) doi:10.1016/j.cell.2009.06.015
